Text mining of the figure suggests these Homo sapiens genes: IRF6, TNF, IL6, SEMA6A, NFKB1, PTGER2, PTGS2, MTG1

Caption: Schematic representation of the wound-healing mechanism modulated by C. nutans extract and schaftoside. HSV-2 infection or LPS stimulation activates macrophages (RAW 264.7), triggering NF-κB signaling and upregulation of pro-inflammatory mediators, including COX-2, iNOS, IL-6, TNF-α, and PGE2. These mediators amplify inflammation and contribute to endothelial dysfunction. C. nutans extract and schaftoside inhibit this pathway by suppressing NF-κB activation, reducing inflammatory gene expression, and inhibiting COX-2 activity. Additionally, the extract exhibits anti-cell death effects in CCL-209 endothelial cells and suppresses HSV-2 infection, supporting vascular function and preventing infection-related delays. These actions collectively promote wound healing
Paper: Integrative Wound-Healing Effects of Clinacanthus nutans Extract and Schaftoside Through Anti-Inflammatory, Endothelial-Protective, and Antiviral Mechanisms. Nipitpawn Limpanich, et al. Int J Mol Sci. 2025 Jul;26(13). PMC12250382, F7
Pathway figure: Wound-healing mechanism modulated by C
